Organism: Homo sapiens

Regulation collected from pathway and interaction resources:
ATM (Serine-protein kinase ATM) acts on [this gene product] [SPIKE; PMID 17525332]
Binding partners, no direction known: CDKN1A [HPRD, Lit-BM-17; PMID 10529385]

Intercellular roles and location: intracellular

Target: CIZ1
Identifier: Q9ULV3
Protein name: Cip1-interacting zinc finger protein